upf2 (ZFIN:ZDB-GENE-090715-1)
Organism: Danio rerio
Type: Gene Ontology causal activity model

Annotated activities:
- upf2 acts causally upstream of or within chordate embryonic development [mutant phenotype: PMID 19414594]